Subunit: ACTN2
Organism: Homo sapiens

Complexes listed under this subunit:
ACTN2 x2, MYOZ1 [PDB; PDB:7a8u, PDB:7a8t, PDB:7ank]
ACTN2 x2 [PDB; PDB:5a37, PDB:1hci, PDB:5a36, PDB:5a4b, PDB:5a38]
Psd3-Actn1 complex: PSD, ACTN1, ACTN2, PSD2, PSD3 [Compleat; PMID 17298598]